Organism: not recorded

Reactions catalysed:
Fructose 1,6-bisphosphate <=> Dihydroxyacetone phosphate + D-Glyceraldehyde 3-phosphate

Enzyme or complex: Aldolase//Phosphoenolpyruvate carboxylase family protein (Solyc08g008530.1, UniProt K4CIY7)